Reaction: Retronecine + 2 L-Isoleucine <=> Senecionine
KEGG reaction R06726

## Equation
Retronecine + 2 L-Isoleucine <=> Senecionine

## Compounds
- L-Isoleucine (C00407, C6H13NO2)
- Senecionine (C06176, C18H25NO5)
- Retronecine (C06177, C8H13NO2)

## Substrate-product pairs
- Senecionine / Retronecine (RC01625)

## Pathways
- Tropane, piperidine and pyridine alkaloid biosynthesis (map00960)
- Biosynthesis of secondary metabolites (map01110)

## Comment
- enzyme not yet characterized
